Reaction: H+ + NADPH + Androst-4-ene-3,17-dione <-> NADP+ + 5beta-Androstane-3,17-dione (SABIO-RK)

Homo sapiens: Delta4-3-oxosteroid 5beta-reductase (EC 1.3.1.3), AKR1D1 (P51857). Source: Crystal structures of human Delta4-3-ketosteroid 5beta-reductase (AKR1D1) reveal the presence of an alternative binding site responsible for substrate inhibition (PMID 19075558).
  - H+ + Androst-4-ene-3,17-dione + NADPH => NADP+ + 5beta-Androstane-3,17-dione; rate law Michaelis-Menten; recombinant; pH 7.3, 37 °C; concentration(NADPH) 0.0005 M, concentration(unknown compound) 3e-08 to 1e-07 M, kcat 0.013 s^-1, concentration(Androst-4-ene-3,17-dione) 0 to 1e-05 M, kcat/Km(Androst-4-ene-3,17-dione) 3.55e+04 M^-1 s^-1, Km(Androst-4-ene-3,17-dione) 3.66e-07 ± 9.4e-08 M
Rattus norvegicus: Delta4-3-oxosteroid 5beta-reductase (EC 1.3.1.3).
  - Androst-4-ene-3,17-dione + H+ + NADPH => NADP+ + 5beta-Androstane-3,17-dione; rate law Michaelis-Menten; pH 7.4, 25 °C; concentration(NADPH) 0.0001 M, kcat 0.03367 s^-1, concentration(Androst-4-ene-3,17-dione) 6e-06 to 2.5e-05 M, Km(Androst-4-ene-3,17-dione) 4.85e-06 M
  - NADPH + H+ + Androst-4-ene-3,17-dione => NADP+ + 5beta-Androstane-3,17-dione; rate law Michaelis-Menten; pH 7.4, 37 °C; Km(Androst-4-ene-3,17-dione) 2.2e-06 M, concentration(NADPH) 0.0001 M